meclocycline
Homo sapiens, Comparative Toxicogenomics Database, MeSH C100122

Meclocycline results in decreased expression of protein:
- CCL2, CCL3, CCL4, CCL5, CXCL8, VEGFA (PMID 20116850)

Meclocycline results in decreased expression of protein modified form:
- IL6R (PMID 20116850)

Effects on cell and tissue processes:
- meclocycline results in decreased cell differentiation, in Osteoclasts (PMID 20116850)
- meclocycline results in decreased cell population proliferation, in Myeloid Cells, Cell Line, Tumor (PMID 20116850)
- meclocycline results in decreased regulation of cell size, in Osteoclasts (PMID 20116850)
